Candidate Homo sapiens genes, from OCR of the figure and alias matching: VIT

Caption: De novo synthesised or imported serine and glycine refuel one-carbon metabolism. One-carbon metabolism comprises two interconnected metabolic cycles: the folate cycle and the methionine cycle. Different de novo or imported inputs (red boxes), including glycine derived from serine and vitamin B12, converge in this bimodular metabolic pathway. The. complex process produces multiple outputs (blue boxes), including substrates for methylation reactions, proteins, lipids, nucleotides, and reducing power against reactive oxygen species (ROS).
Paper: Serine and glycine metabolism in cancer. Ivano Amelio, et al. Trends Biochem Sci. 2014 Apr;39(4):191-198. PMC3989988, F2
Pathway figure: De novo synthesised or imported serine and glycine refuel one-carbon metabolism
